Protein lipoylation via endogenous pathway in Chlamydia muridarum (strain MoPn / Nigg)

Class: Protein modification

Sub-pathway: protein N(6)-(lipoyl)lysine from octanoyl-[acyl-carrier-protein]
Step 2 of 2: Lipoyl synthase, gene lipA (TC_0847), UniProt Q9PJI2, EC 2.8.1.8
  [[Fe-S] cluster scaffold protein carrying a second [4Fe-4S](2+) cluster] + N(6)-octanoyl-L-lysyl-[protein] + 2 oxidized [2Fe-2S]-[ferredoxin] + 2 S-adenosyl-L-methionine + 4 H(+) = [[Fe-S] cluster scaffold protein] + N(6)-[(R)-dihydrolipoyl]-L-lysyl-[protein] + 4 Fe(3+) + 2 hydrogen sulfide + 2 5'-deoxyadenosine + 2 L-methionine + 2 reduced [2Fe-2S]-[ferredoxin] [RHEA:16585]
  Cofactors: [4Fe-4S] cluster
  Location: Cytoplasm
  Function: Catalyzes the radical-mediated insertion of two sulfur atoms into the C-6 and C-8 positions of the octanoyl moiety bound to the lipoyl domains of lipoate-dependent enzymes, thereby converting the octanoylated domains into lipoylated derivatives.
  Evidence for the pathway: by sequence model
